Reaction class: C5a-C6a:C1c+*-*+O6a:C1b+O5a-C1b+O6a
KEGG reaction class RC00859 (atom-type changes at the reaction centre, the different atoms and the matched atoms)

Substrate-product pairs
  Succinate / 2-Chloro-3-oxoadipate
  2-Phosphoglycolate / D-Ribulose 1,5-bisphosphate

Reactions
  D-Ribulose 1,5-bisphosphate + Oxygen <=> 3-Phospho-D-glycerate + 2-Phosphoglycolate (R03140)
  2-Chloro-3-oxoadipate <=> Chloroacetic acid + Succinate (R06855)

Pathways
  Chlorocyclohexane and chlorobenzene degradation (rn00361)
  Glyoxylate and dicarboxylate metabolism (rn00630)
  Metabolic pathways (rn01100)
  Biosynthesis of secondary metabolites (rn01110)
  Microbial metabolism in diverse environments (rn01120)
  Carbon metabolism (rn01200)

Orthologs
  ribulose-bisphosphate carboxylase large chain [EC:4.1.1.39] (K01601)
  ribulose-bisphosphate carboxylase small chain [EC:4.1.1.39] (K01602)
